Regulon: AdcR regulon
Species: Streptococcus sanguinis SK36
Database: RegPrecise 3
Biological process: Zinc homeostasis
Effector: Zinc ion, (Zn2+)
Regulator family: MarR
Regulator locus tag: SSA_0135
Regulog: AdcR - Streptococcaceae
Regulator type: Transcription factor
Regulation mode: repressor
Size: 7 genes in 3 operons
Method: comparative genomics reconstruction; positions are relative to the first gene's start codon

Regulated operons:
- adcR-adcC-adcB-adcA. Site: AATTAACCAGTAAAGC at -45 (score 5.6). Genes: adcR (SSA_0135): Zinc homeostasis trancsriptional regulator AdcR, MarR family; adcC (SSA_0136): Zinc ABC transporter, ATP-binding protein; adcB (SSA_0137): Zinc ABC transporter, permease protein; adcA (SSA_0138): Zinc ABC transporter, substrate-binding protein.
- phtA. Site: GATTAACTGGTTAATT at -164 (score 5.3). Genes: phtA (SSA_1991): Histidine triad protein.
- lmb2-phtD2. Sites: TATTAACCAGTTAATA at -46 (score 5.5); AATAAACCGGTTAATA at -34 (score 5.3). Genes: lmb2 (SSA_1340): Laminin-binding surface lipoprotein; phtD2 (SSA_1339): Histidine triad protein.
